Targets of TPK3
Saccharomyces cerevisiae S288C, Saccharomyces Genome Database

Regulator gene: YKL166C, cAMP-dependent protein kinase catalytic subunit TPK3

Repressed targets (1):
- IDS2 (YJL146W), Ids2p: Western blot
